# C1c-C1c:*-*:C1a+C1b+C5a-C1a+C1b+C5a
KEGG reaction class RC02345 (atom-type changes at the reaction centre, the different atoms and the matched atoms)

[Substrate-product pairs]
(25R)-3alpha,7alpha,12alpha-Trihydroxy-5beta-cholestan-26-oyl-CoA / (25S)-3alpha,7alpha,12alpha-Trihydroxy-5beta-cholestan-26-oyl-CoA
(25R)-3alpha,7alpha-Dihydroxy-5beta-cholestanoyl-CoA / (25S)-3alpha,7alpha-Dihydroxy-5beta-cholestanoyl-CoA
(25S)-3-Oxocholest-4-en-26-oyl-CoA / (25R)-3-Oxocholest-4-en-26-oyl-CoA

[Reactions]
(25R)-3alpha,7alpha,12alpha-Trihydroxy-5beta-cholestan-26-oyl-CoA <=> (25S)-3alpha,7alpha,12alpha-Trihydroxy-5beta-cholestan-26-oyl-CoA (R08734)
(25R)-3alpha,7alpha-Dihydroxy-5beta-cholestanoyl-CoA <=> (25S)-3alpha,7alpha-Dihydroxy-5beta-cholestanoyl-CoA (R08739)
(25R)-3-Oxocholest-4-en-26-oyl-CoA <=> (25S)-3-Oxocholest-4-en-26-oyl-CoA (R13462)

[Pathways]
Primary bile acid biosynthesis (rn00120)
Steroid degradation (rn00984)
Metabolic pathways (rn01100)
Microbial metabolism in diverse environments (rn01120)

[Orthologs]
alpha-methylacyl-CoA racemase [EC:5.1.99.4] (K01796)
